2'-deoxycytidine(in) + H(+)(in) = 2'-deoxycytidine(out) + H(+)(out)
Rhea reaction RHEA:29975

Left side:
- 2'-deoxycytidine (inside): CHEBI:15698; formula C9H13N3O4, charge 0; SMILES Nc1ccn([C@H]2C[C@H](O)[C@@H](CO)O2)c(=O)n1
- H(+) [hydron] (inside): CHEBI:15378; formula H, charge 1; SMILES [H+]
Right side:
- 2'-deoxycytidine (outside): CHEBI:15698; formula C9H13N3O4, charge 0; SMILES Nc1ccn([C@H]2C[C@H](O)[C@@H](CO)O2)c(=O)n1
- H(+) [hydron] (outside): CHEBI:15378; formula H, charge 1; SMILES [H+]
Reaction SMILES (left to right): NC1=NC(=O)N([C@H]2C[C@H](O)[C@@H](CO)O2)C=C1.[H+]>>NC1=NC(=O)N([C@H]2C[C@H](O)[C@@H](CO)O2)C=C1.[H+]
Status: approved, transport across a membrane, chemically balanced.
Cross-references: EcoCyc TRANS-RXN-108D; MetaCyc TRANS-RXN-108D

Enzymes curated in Swiss-Prot (3 proteins, 2 organisms):
- Escherichia coli (strain K12): nupC, Nucleoside permease NupC (P0AFF2; experimental; PMID:374403); nupG, Nucleoside permease NupG (P0AFF4; experimental; PMID:374403)
- Escherichia coli O6:H1 (strain CFT073 / ATCC 700928 / UPEC): nupC, Nucleoside permease NupC (P0AFF3; by similarity)

Literature: PMID:374403
